A drug group

Name of this drug group: Vorbipiprant
KEGG drug group DG03324

[Members]
D12971  Vorbipiprant (USAN/INN)
D12972  Vorbipiprant sodium (USAN)
